Ritonavir
Homo sapiens, Comparative Toxicogenomics Database, MeSH D019438

Ritonavir results in decreased expression of:
- ABCB4, CCL2, CCL20, CCL3, CCL4, CXCL1, CXCL10, CXCL12, CXCL2, CXCL5, CXCL6, CXCL8, CYP8B1, IL32, IL7, LIF, NLRC5, SCP2, SLC10A1, SLC51A (PMID 26626330)

Ritonavir results in decreased expression of mRNA:
- CCNA2, CCNB1, CCNE2, CDK2, CDK4, CDK5, CDK6, E2F1, E2F2, E2F3, RBL2 (PMID 19386116)
- BCL2L1, BIRC5, CCND2, MYC (PMID 16174765)
- CYP7A1 (PMID 26626330)
- NOS3 (PMID 22037733)

Ritonavir results in decreased activity of protein:
- ABCC3, ABCC4, SLCO1B1, SLCO1B3 (PMID 39023798)
- NFKB1, REL, RELA (PMID 16174765)
- CYP1A1, CYP1B1 (PMID 33814510)
- CYP3A4, CYP3A5 (PMID 15523003)
- ABCB11 (PMID 20829430)
- ABCB4 (PMID 28437613)
- CASP3 (PMID 10551732)
- CYP2C8 (PMID 15601807)
- ZMPSTE24 (PMID 18230615)

Ritonavir results in increased expression of mRNA:
- CDK3, CDKN1A, CDKN1B, CDKN2B, RB1, RBL1 (PMID 19386116)
- CYP1A1, CYP1A2, CYP2C19, CYP2C9 (PMID 11918509)
- FGF19, NR1H4 (PMID 26626330)
- PPARG, SCARB1 (PMID 17879945)
- CYP3A4 (PMID 16837568)
- HMOX1 (PMID 15504750)

Ritonavir results in increased expression of protein:
- CCL2, CCL3, IL6 (PMID 17668557)
- FOS, HMOX1, JUN (PMID 15504750)
- BAK1, TP53 (PMID 19386116)
- CDKN1A, LMNA (PMID 20884875)
- ICAM1, NFE2L2 (PMID 26968795)
- CYP2B6 (PMID 14977870)
- HSPH1 (PMID 26626330)

Ritonavir results in decreased expression of protein:
- CCND1, CDK2, CDK4, CDK6, ESR1 (PMID 16551874)
- ADIPOQ, LEP (PMID 17668557)
- BCL2, E2F1 (PMID 19386116)
- CASP1, FASLG (PMID 10551732)
- BIRC5 (PMID 21270666)

Ritonavir results in decreased phosphorylation of protein:
- SRC, STAT3 (PMID 21270666)
- NFKBIA (PMID 16174765)
- RB1 (PMID 16551874)

Ritonavir results in increased secretion of protein:
- CCL2, CXCL8, IL6 (PMID 20884875)

Ritonavir results in increased activity of protein:
- CYP2B6 (PMID 26626330)
- CYP2C9 (PMID 19202563)
- GLB1 (PMID 20884875)

Ritonavir binds to protein:
- ALB (PMID 15814459)

Ritonavir results in increased expression of:
- CIITA (PMID 26626330)

Ritonavir results in increased farnesylation of protein alternative form:
- LMNA (PMID 18230615)

Ritonavir results in increased cleavage of protein:
- PARP1 (PMID 19386116)

Ritonavir results in decreased secretion of protein:
- TNF (PMID 10551732)

Ritonavir affects the expression of mRNA:
- UGT1A1 (PMID 15849716)

Interactions in context:
- hyperforin inhibits the reaction [ABCB1 protein results in increased secretion of Ritonavir] (PMID 15266218)
- hypericin inhibits the reaction [ABCB1 protein results in increased secretion of Ritonavir] (PMID 15266218)
- kaempferol inhibits the reaction [ABCB1 protein results in increased secretion of Ritonavir] (PMID 15266218)
- Quercetin inhibits the reaction [ABCB1 protein results in increased secretion of Ritonavir] (PMID 15266218)
- Ritonavir inhibits the reaction [ABCB11 protein results in increased transport of Taurocholic Acid] (PMID 24014644)
- diphenyleneiodonium inhibits the reaction [Ritonavir results in decreased expression of ADIPOQ protein] (PMID 17668557)
- diphenyleneiodonium inhibits the reaction [Ritonavir results in increased expression of CCL2 protein] (PMID 17668557)
- Pravastatin inhibits the reaction [Ritonavir results in increased secretion of CCL2 protein] (PMID 20884875)
- manganese(III)-tetrakis(4-benzoic acid)porphyrin inhibits the reaction [Ritonavir results in increased expression of CDKN1A protein] (PMID 20884875)
- Pravastatin inhibits the reaction [Ritonavir results in increased secretion of CXCL8 protein] (PMID 20884875)
- CYP2D6 protein affects the metabolism of Ritonavir (PMID 15286053)
- CYP3A4 protein affects the metabolism of Ritonavir (PMID 15286053)
- CYP3A4 protein binds to Ritonavir analog (PMID 27966929)
- Ritonavir inhibits the reaction [CYP3A7 protein results in increased oxidation of Dehydroepiandrosterone Sulfate] (PMID 33821626)
- Acetylcysteine inhibits the reaction [Ritonavir results in increased activity of GLB1 protein] (PMID 20884875)
- FTI 277 inhibits the reaction [Ritonavir results in increased activity of GLB1 protein] (PMID 20884875)
- manganese(III)-tetrakis(4-benzoic acid)porphyrin inhibits the reaction [Ritonavir results in increased activity of GLB1 protein] (PMID 20884875)
- Pravastatin inhibits the reaction [Ritonavir results in increased activity of GLB1 protein] (PMID 20884875)
- 4-(4-fluorophenyl)-2-(4-hydroxyphenyl)-5-(4-pyridyl)imidazole inhibits the reaction [Ritonavir results in increased expression of HMOX1 protein] (PMID 15504750)
- Acetylcysteine inhibits the reaction [Ritonavir results in increased expression of HMOX1 mRNA] (PMID 26968795)
- Acetylcysteine inhibits the reaction [Ritonavir results in increased expression of HMOX1 protein] (PMID 26968795)
- Bilirubin inhibits the reaction [Ritonavir results in increased expression of HMOX1 protein] (PMID 26968795)
- Dactinomycin inhibits the reaction [Ritonavir results in increased expression of HMOX1 mRNA] (PMID 26968795)
- Dactinomycin inhibits the reaction [Ritonavir results in increased expression of HMOX1 protein] (PMID 26968795)
- HMOX1 protein inhibits the reaction [Ritonavir results in increased expression of ICAM1 protein] (PMID 26968795)
- NFE2L2 protein mutant form inhibits the reaction [Ritonavir results in increased expression of HMOX1 mRNA] (PMID 26968795)
- Ritonavir promotes the reaction [Atazanavir Sulfate results in increased expression of HMOX1 mRNA] (PMID 26968795)
- Ritonavir promotes the reaction [HMOX1 protein results in increased chemical synthesis of Bilirubin] (PMID 26968795)
- Ritonavir promotes the reaction [Lopinavir results in increased expression of HMOX1 mRNA] (PMID 26968795)
- Rotenone inhibits the reaction [Ritonavir results in increased expression of HMOX1 protein] (PMID 26968795)
- SB 203580 inhibits the reaction [Ritonavir results in increased expression of HMOX1 protein] (PMID 15504750)
- tricarbonyldichlororuthenium (II) dimer promotes the reaction [Ritonavir results in increased expression of HMOX1 protein] (PMID 26968795)
- Ritonavir inhibits the reaction [IFNG protein results in increased secretion of TNF protein] (PMID 10551732)
- diphenyleneiodonium inhibits the reaction [Ritonavir results in increased expression of IL6 protein] (PMID 17668557)
- Pravastatin inhibits the reaction [Ritonavir results in increased secretion of IL6 protein] (PMID 20884875)
- Ritonavir inhibits the reaction [Lipopolysaccharides results in increased expression of IL6 mRNA] (PMID 15388451)
- diphenyleneiodonium inhibits the reaction [Ritonavir results in decreased expression of LEP protein] (PMID 17668557)
- Masoprocol inhibits the reaction [Ritonavir results in decreased expression of NOS3 mRNA] (PMID 22037733)
- Ritonavir binds to and results in increased activity of NR1I2 protein (PMID 14977870, 15849716)
- Estradiol inhibits the reaction [Ritonavir results in increased expression of SCARB1 protein] (PMID 17879945)
- Ritonavir inhibits the reaction [SLCO4C1 protein affects the transport of traumatic acid] (PMID 39041788)
- Ritonavir inhibits the reaction [Lipopolysaccharides results in increased secretion of TNF protein] (PMID 10551732, 15388451)
- FTI 277 inhibits the reaction [Ritonavir results in increased expression of TP53 protein] (PMID 20884875)
- manganese(III)-tetrakis(4-benzoic acid)porphyrin inhibits the reaction [Ritonavir results in increased expression of TP53 protein] (PMID 20884875)
- Pravastatin inhibits the reaction [Ritonavir results in increased expression of TP53 protein] (PMID 20884875)

Effects on cell and tissue processes:
- Ritonavir results in decreased adipose tissue development, in Mesoderm, Stem Cells (PMID 11937496)
- [sodium arsenite affects amino acid metabolic process] which results in increased abundance of Ritonavir, in Hep G2 Cells (PMID 38734222)
- [Ritonavir co-treated with Butyrates] results in increased apoptotic process, in Colon, Cell Line, Tumor (PMID 15504750)
- Ritonavir inhibits the reaction [[IFNA2 protein co-treated with FAS protein] results in increased apoptotic process], in Blood, Leukocytes, Mononuclear, Cells, Cultured (PMID 10551732)
- Ritonavir inhibits the reaction [[IFNA2 protein co-treated with IFNG protein co-treated with FAS protein] results in increased apoptotic process], in Blood, Leukocytes, Mononuclear, Cells, Cultured (PMID 10551732)
- Ritonavir inhibits the reaction [[IFNA2 protein co-treated with IFNG protein co-treated with TNF protein co-treated with FAS protein] results in increased apoptotic process], in Blood, Leukocytes, Mononuclear, Cells, Cultured (PMID 10551732)
- Ritonavir results in increased apoptotic process, in HT29 Cells (PMID 16152758)
- Ritonavir results in increased apoptotic process, in Mammary Glands, Human, Cell Line, Tumor (PMID 16551874)
- Ritonavir results in increased apoptotic process, in Colon, Cell Line, Tumor (PMID 15504750)
- Ritonavir affects carnitine transmembrane transport, in Placenta, Cell Line, Tumor (PMID 30735677)
- Ritonavir affects carnitine transmembrane transport, in Placenta, Microvilli, Cell Membrane (PMID 30735677)
- Ritonavir affects carnitine transmembrane transport, in Placenta, Chorionic Villi (PMID 30735677)
- [Ritonavir affects carnitine transmembrane transport] which results in decreased import of Carnitine, in Placenta, Cell Line, Tumor (PMID 30735677)
- [Ritonavir affects carnitine transmembrane transport] which results in decreased import of Carnitine, in Placenta, Microvilli, Cell Membrane (PMID 30735677)
- [Ritonavir affects carnitine transmembrane transport] which results in decreased import of Carnitine, in Placenta, Chorionic Villi (PMID 30735677)
- Ritonavir promotes the reaction [RB1 protein results in decreased cell cycle], in Mammary Glands, Human, Cell Line, Tumor (PMID 16551874)
- Ritonavir results in decreased cell cycle, in Ovary, Cell Line, Tumor (PMID 19386116)
- Ritonavir promotes the reaction [Paclitaxel results in increased cell death], in Ovary, Cell Line, Tumor (PMID 19386116)
- 2-(4-morpholinyl)-8-phenyl-4H-1-benzopyran-4-one promotes the reaction [Ritonavir results in decreased cell population proliferation], in Ovary, Cell Line, Tumor (PMID 19386116)
- IGF1 protein inhibits the reaction [Ritonavir results in decreased cell population proliferation], in Ovary, Cell Line, Tumor (PMID 19386116)
- Ritonavir inhibits the reaction [IGF1 protein results in increased cell population proliferation], in Ovary, Cell Line, Tumor (PMID 19386116)
- Ritonavir results in decreased cell population proliferation, in Mammary Glands, Human, Cell Line, Tumor (PMID 16551874)
- Ritonavir results in decreased cell population proliferation, in Ovary, Cell Line, Tumor (PMID 19386116)
- Ritonavir results in decreased cell population proliferation, in Coronary Vessels, Endothelial Cells (PMID 20884875)
- Ritonavir results in increased cellular senescence, in Coronary Vessels, Endothelial Cells (PMID 20884875)
- Ritonavir results in decreased DNA replication, in Coronary Vessels, Endothelial Cells (PMID 20884875)
- HMOX1 protein inhibits the reaction [Ritonavir results in increased negative regulation of DNA biosynthetic process], in Human Umbilical Vein Endothelial Cells (PMID 26968795)
- Ritonavir results in increased negative regulation of DNA biosynthetic process, in Human Umbilical Vein Endothelial Cells (PMID 26968795)
- tin protoporphyrin IX promotes the reaction [Ritonavir results in increased negative regulation of DNA biosynthetic process], in Human Umbilical Vein Endothelial Cells (PMID 26968795)
- Ritonavir results in increased negative regulation of endothelial cell migration, in Human Umbilical Vein Endothelial Cells (PMID 26968795)
- Ritonavir results in increased negative regulation of endothelial cell proliferation, in Human Umbilical Vein Endothelial Cells (PMID 26968795)
- Ritonavir affects nucleus organization, in Coronary Vessels, Endothelial Cells (PMID 20884875)
- HMOX1 protein inhibits the reaction [Ritonavir results in increased positive regulation of heterotypic cell-cell adhesion], in Human Umbilical Vein Endothelial Cells, Monocytes (PMID 26968795)
- Ritonavir results in increased positive regulation of heterotypic cell-cell adhesion, in Human Umbilical Vein Endothelial Cells, Monocytes (PMID 26968795)
- Acetylcysteine inhibits the reaction [Ritonavir results in increased positive regulation of reactive oxygen species biosynthetic process], in Human Umbilical Vein Endothelial Cells (PMID 26968795)
- Ritonavir results in increased positive regulation of reactive oxygen species biosynthetic process, in Human Umbilical Vein Endothelial Cells (PMID 26968795)
- Rotenone inhibits the reaction [Ritonavir results in increased positive regulation of reactive oxygen species biosynthetic process], in Human Umbilical Vein Endothelial Cells (PMID 26968795)
- Acetylcysteine inhibits the reaction [Ritonavir results in increased reactive oxygen species biosynthetic process], in Coronary Vessels, Endothelial Cells (PMID 20884875)
- FTI 277 inhibits the reaction [Ritonavir results in increased reactive oxygen species biosynthetic process], in Coronary Vessels, Endothelial Cells (PMID 20884875)
- manganese(III)-tetrakis(4-benzoic acid)porphyrin inhibits the reaction [Ritonavir results in increased reactive oxygen species biosynthetic process], in Coronary Vessels, Endothelial Cells (PMID 20884875)
- Pravastatin inhibits the reaction [Ritonavir results in increased reactive oxygen species biosynthetic process], in Coronary Vessels, Endothelial Cells (PMID 20884875)
- Ritonavir results in increased reactive oxygen species biosynthetic process, in Coronary Vessels, Endothelial Cells (PMID 20884875)
- Ritonavir affects viral genome replication, in Lung, Epithelial Cells, Cell Line (PMID 31924756)
- Ritonavir results in decreased xenobiotic metabolic process, in Myocytes, Cardiac, Cell Line (PMID 24021950)
- Ritonavir results in decreased xenobiotic metabolic process, in Microsomes, Liver (PMID 11824416)
- [Ritonavir results in decreased xenobiotic metabolic process] which results in decreased hydroxylation of Terfenadine, in Myocytes, Cardiac, Cell Line (PMID 24021950)
- [Ritonavir results in decreased xenobiotic metabolic process] which results in decreased metabolism of Saquinavir, in Microsomes, Liver (PMID 11824416)
